An enzyme

## Reaction
* Hydrolysis of proteins with broad specificity. Generally favours hydrophobic residues in P1 and P1', but also accepts Lys in P1, which leads to activation of trypsinogen. Does not clot milk

The enzyme described above: aspergillopepsin I
EC 3.4.23.18
Class: Hydrolases > Acting on peptide bonds (peptidases) > Aspartic endopeptidases
Also called: Aspergillus acid protease; Aspergillus acid proteinase; Aspergillus aspartic proteinase; Aspergillus awamori acid proteinase; Aspergillus carboxyl proteinase; (see also Comments); carboxyl proteinase; Aspergillus kawachii aspartic proteinase; Aspergillus saitoi acid proteinase; pepsin-type aspartic proteinase; Aspergillus niger acid proteinase; sumizyme AP; proctase P; denapsin; denapsin XP 271; proctase

## Comment
* Found in a variety of Aspergillus species (imperfect fungi): Aspergillus awamori (awamorin, aspergillopepsin A: [8]), A. foetidus (aspergillopepsin F: [6]), A. fumigatus [7], A. kawachii [9], A. niger (proteinase B, proctase B: [2,4]), A. oryzae (trypsinogen kinase: [3,10]), A. saitoi (aspergillopeptidase A: [10]), and A. sojae [5,10]. In peptidase family A1 (pepsin A family). Formerly included in EC 3.4.23.6

## Orthologs
* aspergillopepsin I (K06004)

## History
* EC 3.4.23.18 created 1992 (EC 3.4.23.6 created 1961 as EC 3.4.4.17, transferred 1972 to EC 3.4.23.6, modified 1981 [EC 3.4.23.7, EC 3.4.23.8, EC 3.4.23.9, EC 3.4.23.10, EC 3.4.99.1, EC 3.4.99.15 and EC 3.4.99.25 all created 1972 and incorporated 1978], part incorporated 1992)

## References
* Kovaleva GG et al. The site of diazoacetyl inhibitor attachment to acid proteinase of Aspergillus awamori--an analog of penicillopepsin and pepsin. Biochem Biophys Res Commun 49:1075-81 (1972) PMID:4565799
* Morihara K and Oka T. Comparative specificity of microbial acid proteinases for synthetic peptides. 3. Relationship with their trypsinogen activating ability. Arch Biochem Biophys 157:561-72 (1973) PMID:4593189
* Davidson R et al. Aspergillus oryzae acid proteinase. Purification and properties, and formation of pi-chymotrypsin. Biochem J 147:45-53 (1975) PMID:239702
* Chang WJ et al. The structure and function of acid proteases. VI. Effects of acid protease-specific inhibitors on the acid proteases from Aspergillus niger var. macrosporus. J Biochem 80:975-81 (1976) PMID:12156
* Tanaka N et al. Purification of an acid proteinase from Aspergillus saitoi and determination of peptide bond specificity. Biochim Biophys Acta 485:406-16 (1977) PMID:21699
* Ostoslavskaya VI et al. Aspergillopepsin F-A carboxylic proteinase from Aspergillus foetidus. Bioorg Khim 5:595-603 (1976)
* Panneerselvam M and Dhar SC. Studies on the peptide bond specificity and the essential groups of an acid proteinase from Aspergillus fumigatus. Ital J Biochem 30:207-16 (1981) PMID:7024192
* Ostoslavskaya VI et al. The primary structure of aspergillopepsin A, aspartic proteinase from Aspergillus awamori. IV. Amino acid sequence of the enzyme. Bioorg Khim 12:1030-1047 (1986)
* Yagi F et al. Purification and characterization of carboxyl proteinase from Aspergillus kawachii. Agric Biol Chem 50:1029-1033 (1986)
* Majima E et al. Comparative study on the specificities of several fungal aspartic and acidic proteinases towards the tetradecapeptide of a renin substrate. Agric Biol Chem 52:787-793 (1988)
